Pathway figure: Reactive oxygen species (ROS) regulation of mitogen activated protein kinases (MAPK) signaling pathway in biotic and abiotc stresses
Paper: ROS mediated MAPK signaling in abiotic and biotic stress- striking similarities and differences. Siddhi K. Jalmi, et al. Front Plant Sci. 2015;6:769. PMC4585162, F1

Caption: Schematic representation of reactive oxygen species (ROS) regulation of mitogen activated protein kinases (MAPK) signaling pathway in biotic and abiotc stresses. ROS is a common messenger produced in response to both the stress response, acting either up- or downstream of MAPK cascade. Despite being a common regulator of MAPKs signaling the response shown by plant is different in both the stresses. Purple and green color represents biotic and abiotc stress, respectively.
